MTND2P28 (Homo sapiens): relations recorded in Comparative Toxicogenomics Database
Pathway Commons computed the links between genes from records about chemicals. Many just mean that two genes share a chemical or a treatment in the cited papers.

MTND2P28 has its expression controlled by NAT10 [PMID 35877022].
MTND2P28 is affected by aristolochic acid A [PMID 33212167]; bisphenol A [PMID 33670352]; methylparaben [PMID 31745603].